Givosiran sodium (JAN)
KEGG drug D11708
Also called: Givlaari (TN)

[Properties]
* Formula: C524H694F16N173O316P43S6.43Na
* Exact mass: 17280.5941
* Mol weight: 17288.90
* Type: Nucleotide RNA interference (RNAi) drug
* Sequence: (RNA 1) uaagaugaga cacucuuucu ggu (RNA 2) cagaaagagu gucucaucuu a

[Efficacy]
* Accumulation reduction (neurotoxic intermediates)

[Diseases]
* Acute hepatic porphyria

[Targets]
* ALAS1 (mRNA)

[Pathways of the targets]
* Porphyrin metabolism (hsa00860)

[Classification]
* Anatomical Therapeutic Chemical (ATC) classification > A ALIMENTARY TRACT AND METABOLISM > A16 OTHER ALIMENTARY TRACT AND METABOLISM PRODUCTS > A16A OTHER ALIMENTARY TRACT AND METABOLISM PRODUCTS > A16AX Various alimentary tract and metabolism products > A16AX16 Givosiran
* USP drug classification > Genetic, Enzyme, or Protein Disorder: Replacement, Modifiers, Treatment > Givosiran
* Therapeutic category of drugs in Japan > 3  Agents affecting metabolism > 39  Other agents affecting metabolism > 399  Miscellaneous > 3999  Others
* Target-based classification of drugs > Enzymes > Transferases (EC2) > Acyltransferases > ALAS1
* New drug approvals in the USA [br08319.html] > New molecular entities and new therapeutic biological products
* New drug approvals in Japan [br08318.html] > Drugs with new active ingredients
* New drug approvals in the USA, Europe and Japan [br08328.html] > Approval dates by FDA, EMA and PMDA

[Comment]
* Treatment of acute hepatic porphyria
* Therapeutic category: 3999
* ATC code: A16AX16
* Chemical structure group: DG03084
* Product (DG03084): D11708<JP/US>

[Cross-references]
* PubChem: 405226574
